Organism: Homo sapiens
Source: DisGeNet, disease

Members (72):
ADRA1B, ADRA2A, ADRA2C, AGT, AHR, AKAP5, AKT1, AOC1, ATP2A2, CABIN1, CAV1, CAV3, CCND2, CPT1B, CTF1, CYP1A1, CYP1B1, CYP2E1, DMD, EDN1, FGF2, FHL2, GAS6, GATA4, GLRX3, GRK2, GSK3B, HDAC2, HIF1A, HMOX1, HRC, HTR2B, IDH2, IGF1, IL18, IL1B, ITPR2, LIF, MFN2, MT2A, MYBPC3, MYOCD, NKX2-5, NOS3, NPPA, NPPB, NPR1, PIK3CG, PLD1, PLD2
POMC, PPARA, PPARD, PRKAA2, PRKCA, PRKCB, PRKCZ, RBCK1, REN, RRAD, SHC1, SIRT4, SIRT6, SLC2A4, SOD2, SRC, STAT3, TNF, TNNT2, TRIM63, TRPC1, UCP2

Category: Cardiomegaly